Model of Phytic Acid Synthesis and Its Translocation to Mineral-Storing Sites in Developing Arabidopsis Seeds.(A-1) Phytic acid (InsP6) is synthesized by enzymes associated with the ER and is deposited immediately into the ER lumen
Developing Seeds of Arabidopsis Store Different Minerals in Two Types of Vacuoles and in the Endoplasmic Reticulum. Marisa S. Otegui, et al. Plant Cell. 2002 Jun;14(6):1311-1327. PMC150782, F13

Model of Phytic Acid Synthesis and Its Translocation to Mineral-Storing Sites in Developing Arabidopsis Seeds.(A-1) Phytic acid (InsP6) is synthesized by enzymes associated with the ER and is deposited immediately into the ER lumen. Sequestration of the phytic acid in the ER lumen prevents it from complexing with cytosolic cations and thereby perturbing the ion balance of the cells. In the chalazal endosperm, phytic acid forms crystals in two locations: Mn-rich crystals in the ER and Zn-rich crystals in the vacuoles.(A-2) Phytic acid for the vacuoles diffuses into the ER tubules that form the core elements of the membrane networks. There, transporters transfer the phytic acid first across the ER and then across the tonoplast membrane into the vacuole, where it interacts with the cations that are to be stored. The geometry of the networks reduces the potential of phytic acid cation crystals from forming in the cytosol.(B) In the embryo, the transport of phytic acid from the ER to the PSV follows the secretory pathway, as suggested by others. Yet to be determined is whether Golgi-to-PSV transport of phytic acid occurs via multivesicular bodies or by a more direct route.
